MNXR188113: GF4GL 6

Reaction: GDP (MNXM1103285) + Coenzyme ferredoxin 420-7 (MNXM7197) + phosphate (MNXM9) = GTP (MNXM1103553) + Coenzyme ferredoxin 420-6 (MNXM5689) + L-glutamate (MNXM741173)
Not balanced or not checked.
Compounds:
- GDP (MNXM1103285; chebi:58189), C10H12N5O11P2, charge -3, SMILES NC1=NC2=C(N=CN2[C@@H]2O[C@H](COP(=O)([O-])OP(=O)([O-])[O-])[C@@H](O)[C@H]2O)C(=O)N1
- Coenzyme ferredoxin 420-7 (MNXM7197; biggM:f420_7)
- phosphate (MNXM9; chebi:43474), HO4P, charge -2, SMILES [H]OP(=O)([O-])[O-]
- GTP (MNXM1103553; chebi:37565), C10H12N5O14P3, charge -4, SMILES NC1=NC2=C(N=CN2[C@@H]2O[C@H](COP(=O)([O-])OP(=O)([O-])OP(=O)([O-])[O-])[C@@H](O)[C@H]2O)C(=O)N1
- Coenzyme ferredoxin 420-6 (MNXM5689; biggM:f420_6)
- L-glutamate (MNXM741173; chebi:29985), C5H8NO4, charge -1, SMILES [NH3+][C@@H](CCC(=O)[O-])C(=O)[O-]

The same reaction in each source database:
- BiGG GF4GL_6 (GF4GL 6): GDP C10H12N5O11P2 + H+ + Phosphate + Coenzyme ferredoxin 420-7 = L-Glutamate + GTP C10H12N5O14P3 + Coenzyme ferredoxin 420-6
- ModelSEED rxn10531 (gamma-F420-6:gamma-L-glutamate ligase; GF4GL-6): L-Glutamate + GTP + coenzyme ferredoxin 420-6 = Phosphate + GDP + H+ + coenzyme ferredoxin 420-7
